# agar degradation locus of Pseudoalteromonas atlantica T6c (PUL0709)

Experimentally studied polysaccharide utilization locus (dbCAN-PUL).
Substrate: agar
Direction: degradation
Organism: Pseudoalteromonas atlantica T6c
Genome: NC_008228.1, 3084705-3118892
Loci: PATL_RS13010-PATL_RS13155 (Patl_2544-Patl_2573)
Evidence: RNA-seq, growth assay
PMID: 37265394

Genes in order:

PATL_RS13010, 1-1719 (+): signal transduction protein, HisKA,HATPase_c,Response_reg
PATL_RS13015, 1829-2545 (-): SapC family protein
PATL_RS13020, 2607-4160 (-): tryptophan halogenase family protein
PATL_RS13025, 4344-7118 (-): transporter, TC 1.B.14.12.1
PATL_RS13030, 7695-8306 (-): transcription factor, GntR,DBD-SUPERFAMILY + 0037767
PATL_RS13035, 8471-9607 (+): mandelate racemase/muconate lactonizing enzyme family protein
PATL_RS13040, 9617-10642 (+): zinc-dependent alcohol dehydrogenase
PATL_RS13045, 10669-11433 (+): 2,5-didehydro-3-deoxy-L-galactonate 5-reductase
PATL_RS13050 (aldA), 11439-12902 (+): aldehyde dehydrogenase
PATL_RS13055, 13132-13995 (-): signal transduction protein, CbiA
PATL_RS13060, 14063-15034 (-): methyltransferase domain-containing protein
PATL_RS13065, 15024-16256 (-): signal transduction protein, Aminotran_1_2
PATL_RS13070 (bioB), 16256-17365 (-): biotin synthase BioB
PATL_RS13075, 17464-18744 (+): signal transduction protein, Aminotran_1_2
PATL_RS13080, 18792-19706 (-): signal transduction protein, TPR_2
PATL_RS13085, 20005-20382 (-): transcription factor, SirB
PATL_RS13090, 20468-22021 (-): signal transduction protein, Response_reg,HD
PATL_RS13095 (prmC), 22127-23023 (-): peptide chain release factor N(5)-glutamine methyltransferase
PATL_RS13100 (prfA), 23029-24117 (-): peptide chain release factor 1
PATL_RS13105 (hemA), 24219-25490 (-): glutamyl-tRNA reductase
PATL_RS13110, 25631-26236 (+): transporter, TC 1.B.46.1.2
PATL_RS13115 (ispE), 26221-27081 (+): 4-(cytidine 5'-diphospho)-2-C-methyl-D-erythritol kinase
PATL_RS13125, 27242-28189 (+): signal transduction protein, Pribosyltran
PATL_RS13130, 28340-29416 (+): transporter, TC 1.A.23.2.1
PATL_RS13135, 29663-30304 (+): 50S ribosomal protein L25/general stress protein Ctc
PATL_RS13140 (pth), 30310-30894 (+): aminoacyl-tRNA hydrolase
PATL_RS13145 (ychF), 30939-32030 (+): redox-regulated ATPase YchF
PATL_RS13150, 32308-33552 (+): signal transduction protein, SBP_bac_1
PATL_RS13155, 33745-34188 (+): hypothetical protein